HSD3B1: pathway-derived functional interactions
Reactome functional interaction network. Organism: Homo sapiens.

- HSD3B1 is acted on by [activation] CGA, LHB, POMC.